Candidate Homo sapiens genes, from OCR of the figure and alias matching: KRAS, CREB1, SMAD2, CDKN2A, SMAD3, SMAD4, PGK1, CDK4, CDK6, FOXA1, HNRNPK

Caption: Some p53, CDKN2A, and SMAD4 signaling pathways mediating PC mentioned in this review. P53 is a crucial tumor suppressor gene. The figure illustrates its three most common mutation forms. It influences the metabolism, metastasis, and proliferation of tumor cells through downstream signaling molecules. It interacts with the KRAS signaling pathway through hnRNPK and CREB and with CDKN2A via CD21. Mutated CDKN2A generates the p16 biomarker, which affects genomic stability and cell proliferation through cyclins and Rb. SMAD4 affects cell proliferation by regulating the expression of genes related to TGF-β in the nucleus. In the cytoplasm, it impacts the cell glycolysis process via PGK1 and influences cell proliferation and tumor growth. “↑” indicates activation, stimulation or promotion, whereas “⊥” indicates inhibition, suppression or decrease. Abbreviations: TGF-β, transforming growth factor β; SMAD, small mothers against decapentaplegic homolog; PGK1, phosphoglycerate kinase 1; CDKN2A, cyclin-dependent kinase inhibitor 2 A; CDK, cyclin-dependent kinase; CREB, cAMP response element binding protein; FOXA1, forkhead box A1; hnRNPK, heterogeneous nuclear ribonucleoprotein K; Rb, retinoblastoma protein. The figure was created with BioGDP.com (https://BioGDP.com)
Paper: Proteomics in pancreatic cancer. Fei Cai, et al. Biomark Res. 2025;13(NA). PMC12232871, F8
Pathway figure: Some p53, CDKN2A, and SMAD4 signaling pathways mediating PC mentioned in this review
